Organism: Schizosaccharomyces pombe
Source: Gene Ontology annotations (PomBase)

Regulated targets (1):
- rho2 (SPAC16.01), Rho family GTPase Rho2: target of GTPase activator activity, mutant phenotype, PMID 18793338; target of GTPase activator activity, mutant phenotype, during or as part of negative regulation of cell integrity MAPK cascade, PMID 20164182

Protein: rga7
Regulator gene: SPBC23G7.08c, Rho-type GTPase-activating protein Rga7
